Organisms with evidence: not recorded in this copy
Source: MetaCyc
The source copy stores no step order; order and directions below are inferred from shared metabolites.

Steps:
1. L-aspartate + 3 oxygen + 3 NADPH + 2 H+ => 2-nitrobutanedioate + 3 NADP+ + 4 H2O (EC 1.14.13.248)
   enzyme: L-aspartate monooxygenase (nitrosuccinate-forming), gene not recorded
2. 2-nitrobutanedioate => fumarate + nitrite + H+ (EC 4.3.99.5)
   enzyme: nitrosuccinate lyase, gene not recorded

The pathway described above is: nitrite biosynthesis

Identifier: PWY-8295
Synonyms: nitrous acid biosynthesis; L-aspartate-nitro-succinate pathway; ANS pathway; nitrite formation
Pathway class: Non-Protein Amino Acid Biosynthesis
Expected taxonomic range: Actinobacteria
